An enzyme class
Reactions measured:
- 2 NAD+ + H2O + UDPglucose <-> 2 NADH + H+ + UDPglucuronate
- 2 NAD+ + H2O + UDP-D-glucose <-> 2 NADH + H+ + UDPglucuronate

EC 1.1.1.22, UDP-glucose 6-dehydrogenase (SABIO-RK enzyme)
Other names: UDP-glucose:NAD+ 6-oxidoreductase; UDP-glucose dehydrogenase; uridine diphosphoglucose dehydrogenase; UDPG dehydrogenase; UDPG:NAD oxidoreductase; UDP-alpha-D-glucose:NAD oxidoreductase; UDP-glucose:NAD+ oxidoreductase; uridine diphosphate glucose dehydrogenase; UDP-D-glucose dehydrogenase; uridine diphosphate D-glucose dehydrogenase
Class: Oxidoreductases > Acting on the CH-OH group of donors > With NAD(+) or NADP(+) as acceptor